Correction to: Motivational learning biases are differentially modulated by genetic determinants of striatal and prefrontal dopamine function
Correction to: Motivational learning biases are differentially modulated by genetic determinants of striatal and prefrontal dopamine function. Anni Richter, et al. J Neural Transm (Vienna). 2022;129(1):117-122. PMC8738405, F4

A model of genetically driven contributions to the coupling of action and valence during learning. DA neurons signal positive reward prediction errors by phasic bursts and negative prediction errors by dips below baseline firing rate. While the first reinforces the direct pathway via activation of D1 receptors and thereby facilitates the future generation of go choices, the second reinforces the indirect pathway via reduced activation of D2 receptors and thus facilitates the future generation of no-go choices in comparable situations. A1 carriers would be assumed to have reduced D2 receptor-binding capacity decreasing autoinhibition of dopaminergic signaling after negative prediction errors in the indirect pathway and a shift to a more action-oriented behavioral pattern mediated by the direct pathway. COMT Val108/158Met Met carriers would be assumed to have higher frontal DA availability facilitating working memory and attentional processes. Moreover, indirect downstream effects on striatal DA regulation may add on improving performance under Pavlovian conflict in Met compared to Val homozygotes. The MNI template brain from MRIcroGL (“mni152”) was used in this illustration.Figure adapted from Richter et al. (2014)
